Atg4b (MGI:MGI:1913865)
Organism: Mus musculus
Type: Gene Ontology causal activity model

Annotated activities:
- Atg4b has cysteine-type peptidase activity [sequence orthology: PMID 12446702]
- Atg4b has protein binding; input Rnf5 [physical interaction: PMID 23093945]